AKIRIN2 (akirin 2)
Signalling relations curated in SPIKE. Organism: Homo sapiens.

- Interacts with: LNX1 (IP) [PMID 16189514, 16713569]; SPG21 (IP) [PMID 16189514]; CCDC85B (Y2H) [PMID 16189514]